BTT1 (SGD:S000002660)
Organism: Saccharomyces cerevisiae S288C
Type: Gene Ontology causal activity model

Annotated activities:
- BTT1 has no recorded molecular function [no data found: GO_REF:0000015]
- BTT1 acts in cotranslational protein targeting to membrane (has end location endoplasmic reticulum membrane) [genetic interaction: PMID 10518932]
Other statements:
- BTT1 (part of CCR4-NOT core complex) [physical interaction: PMID 18214544]
- BTT1 (part of nascent polypeptide-associated complex) [direct assay: PMID 10219998]